Equation: heme b + 2 H(+) = protoporphyrin IX + Fe(2+)
Left side:
- heme b [ferroheme b(2−)]: CHEBI:60344; formula C34H30FeN4O4, charge -2; SMILES C=CC1=C(C)C2=Cc3c(C=C)c(C)c4n3[Fe-2]35n6c(c(C)c(CCC(=O)[O-])c6=CC6=[N+]3C(=C4)C(C)=C6CCC(=O)[O-])=CC1=[N+]25
- 2 x H(+) [hydron]: CHEBI:15378; formula H, charge 1; SMILES [H+]
Right side:
- protoporphyrin IX [protoporphyrin(2−)]: CHEBI:57306; formula C34H32N4O4, charge -2; SMILES C=CC1=C(C)c2cc3[nH]c(cc4nc(cc5[nH]c(cc1n2)c(C)c5CCC(=O)[O-])C(CCC(=O)[O-])=C4C)c(C)c3C=C
- Fe(2+) [iron(2+)]: CHEBI:29033; formula Fe, charge 2; SMILES [Fe+2]
Reaction SMILES (left to right): C=CC1=C(C)/C2=C/C3=C(C=C)C(C)=C4/C=C5/C(C)=C(CCC(=O)[O-])C6=[N+]5[Fe-2]5(N43)N3C(=C6)C(CCC(=O)[O-])=C(C)/C3=C/C1=[N+]25.[H+].[H+]>>C=CC1=C(C)C2=N/C1=C\C1=C(C)C(CCC(=O)[O-])=C(/C=C3\N=C(/C=C4\N/C(=C\2)C(C=C)=C4C)C(C)=C3CCC(=O)[O-])N1.[Fe+2]
Status: approved, chemically balanced.

Enzymes curated in Swiss-Prot (357 proteins, 341 organisms):
- Drosophila melanogaster (Fruit fly): FeCh (Q9V9S8; physiological direction right-to-left; experimental; PMID:9712849)
- Escherichia coli (strain K12): hemH (P23871; by sequence model); efeB (P31545; physiological direction left-to-right; experimental; PMID:19564607)
- Escherichia coli O157:H7: efeB (Q8XAS4; physiological direction left-to-right; experimental; PMID:21324904); hemH (Q8XD39; by sequence model)
- Gallus gallus (Chicken): FECH (O42479; physiological direction right-to-left; experimental; PMID:9808757)
- Homo sapiens (Human): FECH (P22830; physiological direction right-to-left; experimental; PMID:27599036, PMID:8276824)
- Mus musculus (Mouse): Fech (P22315; physiological direction right-to-left; experimental; PMID:27599036)
- Xenopus laevis (African clawed frog): fech (O57478; physiological direction right-to-left; experimental; PMID:9808757)
- Acidobacterium capsulatum (strain ATCC 51196 / DSM 11244 / BCRC 80197 / JCM 7670 / NBRC 15755 / NCIMB 13165 / 161): hemH (C1F1C7; by sequence model)
- Acinetobacter baumannii (strain AB0057): hemH (B7I4A8; by sequence model)
- Acinetobacter baumannii (strain AB307-0294): hemH (B7H0X1; by sequence model)
- Acinetobacter baumannii (strain ACICU): hemH (B2I2R9; by sequence model)
- Acinetobacter baumannii (strain ATCC 17978 / DSM 105126 / CIP 53.77 / LMG 1025 / NCDC KC755 / 5377): hemH (A3M1P7; by sequence model)
- Acinetobacter baumannii (strain AYE): hemH (B0VEC9; by sequence model)
- Acinetobacter baumannii (strain SDF): hemH (B0VLE0; by sequence model)
- Acinetobacter baylyi (strain ATCC 33305 / BD413 / ADP1): hemH (Q6F7N0; by sequence model)
- Actinobacillus pleuropneumoniae serotype 3 (strain JL03): hemH (B0BTL7; by sequence model)
- Actinobacillus pleuropneumoniae serotype 5b (strain L20): hemH (A3N3M9; by sequence model)
- Actinobacillus pleuropneumoniae serotype 7 (strain AP76): hemH (B3H307; by sequence model)
- Aeromonas hydrophila subsp. hydrophila (strain ATCC 7966 / DSM 30187 / BCRC 13018 / CCUG 14551 / JCM 1027 / KCTC 2358 / NCIMB 9240 / NCTC 8049): hemH (A0KL51; by sequence model)
- Agrobacterium fabrum (strain C58 / ATCC 33970) (Agrobacterium tumefaciens (strain C58)): hemH (Q8U9F7; by sequence model)
- Alcanivorax borkumensis (strain ATCC 700651 / DSM 11573 / NCIMB 13689 / SK2): hemH (Q0VSV6; by sequence model)
- Aliivibrio fischeri (strain ATCC 700601 / ES114) (Vibrio fischeri): hemH (Q5E6Q7; by sequence model)
- Aliivibrio fischeri (strain MJ11) (Vibrio fischeri): hemH (B5FBZ6; by sequence model)
- Aliivibrio salmonicida (strain LFI1238) (Vibrio salmonicida (strain LFI1238)): hemH (B6EHK1; by sequence model)
- Aquifex aeolicus (strain VF5): hemH (O67083; by sequence model)
- Arabidopsis thaliana (Mouse-ear cress): FC2 (O04921; curator inference); FC1 (P42043; curator inference)
- Aromatoleum aromaticum (strain DSM 19018 / LMG 30748 / EbN1) (Azoarcus sp. (strain EbN1)): hemH (Q5P1H1; by sequence model)
- Azoarcus olearius: hemH (A1K8P4; by sequence model)
- Azotobacter vinelandii (strain DJ / ATCC BAA-1303): hemH (C1DEU1; by sequence model)
- Bacillus subtilis (strain 168): efeB (P39597; physiological direction left-to-right; by similarity)
- Bdellovibrio bacteriovorus (strain ATCC 15356 / DSM 50701 / NCIMB 9529 / HD100): hemH (Q6MHT3; by sequence model)
- Bordetella bronchiseptica (strain ATCC BAA-588 / NCTC 13252 / RB50) (Alcaligenes bronchisepticus): hemH (Q7WGI0; by sequence model)
- Bordetella parapertussis (strain 12822 / ATCC BAA-587 / NCTC 13253): hemH (Q7W515; by sequence model)
- Bordetella pertussis (strain Tohama I / ATCC BAA-589 / NCTC 13251): hemH (Q7VVX8; by sequence model)
- Bos taurus (Bovine): FECH (P22600; physiological direction right-to-left; by similarity)
- Bradyrhizobium diazoefficiens (strain JCM 10833 / BCRC 13528 / IAM 13628 / NBRC 14792 / USDA 110): hemH (P28602; by sequence model)
- Bradyrhizobium sp. (strain BTAi1 / ATCC BAA-1182): hemH (A5EBP8; by sequence model)
- Brucella abortus (strain 2308): hemH (Q2YIS9; by sequence model)
- Brucella abortus (strain S19): hemH (B2SCP3; by sequence model)
- Brucella abortus biovar 1 (strain 9-941): hemH (P0A3D8; by sequence model)
- Brucella anthropi (strain ATCC 49188 / DSM 6882 / CCUG 24695 / JCM 21032 / LMG 3331 / NBRC 15819 / NCTC 12168 / Alc 37) (Ochrobactrum anthropi): hemH (A6X6W2; by sequence model)
- Brucella canis (strain ATCC 23365 / NCTC 10854 / RM-666): hemH (A9MDJ3; by sequence model)
- Brucella melitensis biotype 1 (strain ATCC 23456 / CCUG 17765 / NCTC 10094 / 16M): hemH (P0A3D6; by sequence model)
- Brucella melitensis biotype 2 (strain ATCC 23457): hemH (C0RK28; by sequence model)
- Brucella ovis (strain ATCC 25840 / 63/290 / NCTC 10512): hemH (A5VTJ7; by sequence model)
- Brucella suis (strain ATCC 23445 / NCTC 10510): hemH (A9WXE2; by sequence model)
- Brucella suis biovar 1 (strain 1330): hemH (P0A3D7; by sequence model)
- Burkholderia ambifaria (strain ATCC BAA-244 / DSM 16087 / CCUG 44356 / LMG 19182 / AMMD) (Burkholderia cepacia (strain AMMD)): hemH (Q0BI24; by sequence model)
- Burkholderia ambifaria (strain MC40-6): hemH (B1YTJ5; by sequence model)
- Burkholderia cenocepacia (strain HI2424): hemH (A0K4S2; by sequence model)
- Burkholderia lata (strain ATCC 17760 / DSM 23089 / LMG 22485 / NCIMB 9086 / R18194 / 383): hemH (Q39JD2; by sequence model)
- Burkholderia mallei (strain ATCC 23344): hemH (Q62HD1; by sequence model)
- Burkholderia mallei (strain NCTC 10229): hemH (A2S570; by sequence model)
- Burkholderia mallei (strain NCTC 10247): hemH (A3MNA4; by sequence model)
- Burkholderia mallei (strain SAVP1): hemH (A1V0U1; by sequence model)
- Burkholderia orbicola (strain AU 1054): hemH (Q1BYX9; by sequence model)
- Burkholderia orbicola (strain MC0-3): hemH (B1JW14; by sequence model)
- Burkholderia pseudomallei (strain 1106a): hemH (A3NYY2; by sequence model)
- Burkholderia pseudomallei (strain 1710b): hemH (Q3JP06; by sequence model)
- Burkholderia pseudomallei (strain 668): hemH (A3ND73; by sequence model)
- Burkholderia pseudomallei (strain K96243): hemH (Q63R43; by sequence model)
- Burkholderia thailandensis (strain ATCC 700388 / DSM 13276 / CCUG 48851 / CIP 106301 / E264): hemH (Q2SYZ9; by sequence model)
- Burkholderia vietnamiensis (strain G4 / LMG 22486) (Burkholderia cepacia (strain R1808)): hemH (A4JBR6; by sequence model)
- Campylobacter concisus (strain 13826): hemH (A7ZE60; by sequence model)
- Campylobacter fetus subsp. fetus (strain 82-40): hemH (A0RNU4; by sequence model)
- Campylobacter jejuni (strain RM1221): hemH (Q5HVR0; by sequence model)
- Campylobacter jejuni subsp. doylei (strain ATCC BAA-1458 / RM4099 / 269.97): hemH (A7H4N6; by sequence model)
- Campylobacter jejuni subsp. jejuni serotype O:2 (strain ATCC 700819 / NCTC 11168): hemH (Q9PI08; by sequence model)
- Campylobacter jejuni subsp. jejuni serotype O:23/36 (strain 81-176): hemH (A1VYL5; by sequence model)
- Campylobacter jejuni subsp. jejuni serotype O:6 (strain 81116 / NCTC 11828): hemH (A8FKS9; by sequence model)
- Caulobacter vibrioides (strain ATCC 19089 / CIP 103742 / CB 15) (Caulobacter crescentus): hemH (P57777; by sequence model)
- Caulobacter vibrioides (strain NA1000 / CB15N) (Caulobacter crescentus): hemH (B8GW40; by sequence model)
- Chelativorans sp. (strain BNC1): hemH (Q11ES4; by sequence model)
- Chlamydia abortus (strain DSM 27085 / S26/3) (Chlamydophila abortus): hemH (Q5L6X6; by sequence model)
- Chlamydia caviae (strain ATCC VR-813 / DSM 19441 / 03DC25 / GPIC) (Chlamydophila caviae): hemH (Q824K8; by sequence model)
- Chlamydia felis (strain Fe/C-56) (Chlamydophila felis): hemH (Q252Z7; by sequence model)
- Chlamydia muridarum (strain MoPn / Nigg): hemH (Q9PJQ6; by sequence model)
- Chlamydia pneumoniae (Chlamydophila pneumoniae): hemH (Q9Z7V1; by sequence model)
- Chlamydia trachomatis serovar A (strain ATCC VR-571B / DSM 19440 / HAR-13): hemH (Q3KLL2; by sequence model)
- Chlamydia trachomatis serovar D (strain ATCC VR-885 / DSM 19411 / UW-3/Cx): hemH (O84492; by sequence model)
- Chlamydia trachomatis serovar L2 (strain ATCC VR-902B / DSM 19102 / 434/Bu): hemH (B0B858; by sequence model)
- Chlamydia trachomatis serovar L2b (strain UCH-1/proctitis): hemH (B0BCC3; by sequence model)
- Chromobacterium violaceum (strain ATCC 12472 / DSM 30191 / JCM 1249 / CCUG 213 / NBRC 12614 / NCIMB 9131 / NCTC 9757 / MK): hemH (Q7NV65; by sequence model)
- Citrifermentans bemidjiense (strain ATCC BAA-1014 / DSM 16622 / JCM 12645 / Bem) (Geobacter bemidjiensis): hemH (B5EJ44; by sequence model)
- Coxiella burnetii (strain CbuG_Q212) (Coxiella burnetii (strain Q212)): hemH (B6J386; by sequence model)
- Coxiella burnetii (strain CbuK_Q154) (Coxiella burnetii (strain Q154)): hemH (B6J5R6; by sequence model)
- Coxiella burnetii (strain Dugway 5J108-111): hemH (A9KGX9; by sequence model)
- Coxiella burnetii (strain RSA 493 / Nine Mile phase I): hemH (Q83FA4; by sequence model)
- Cronobacter sakazakii (strain ATCC BAA-894) (Enterobacter sakazakii): hemH (A7MNM8; by sequence model)
- Cucumis sativus (Cucumber): HEMH (P42044)
- Cupriavidus metallidurans (strain ATCC 43123 / DSM 2839 / NBRC 102507 / CH34) (Ralstonia metallidurans): hemH (Q1LPN9; by sequence model)
- Cupriavidus necator (strain ATCC 17699 / DSM 428 / KCTC 22496 / NCIMB 10442 / H16 / Stanier 337) (Ralstonia eutropha): hemH (Q0KCJ6; by sequence model)
- Cupriavidus pinatubonensis (strain JMP 134 / LMG 1197) (Cupriavidus necator (strain JMP 134)): hemH (Q473L7; by sequence model)
- Cupriavidus taiwanensis (strain DSM 17343 / BCRC 17206 / CCUG 44338 / CIP 107171 / LMG 19424 / R1) (Ralstonia taiwanensis (strain LMG 19424)): hemH (B3R447; by sequence model)
- Cyanothece sp. (strain PCC 7425 / ATCC 29141): hemH (B8HK77; by sequence model)
- Dechloromonas aromatica (strain RCB): hemH (Q47HJ6; by sequence model)
- Deinococcus radiodurans (strain ATCC 13939 / DSM 20539 / JCM 16871 / CCUG 27074 / LMG 4051 / NBRC 15346 / NCIMB 9279 / VKM B-1422 / R1): hemH (Q9RV98; by sequence model)
- Desulfotalea psychrophila (strain LSv54 / DSM 12343): hemH (Q6APB0; by sequence model)
- Dictyostelium discoideum (Social amoeba): hemH (Q54IA8)
- Ectopseudomonas mendocina (strain ymp) (Pseudomonas mendocina): hemH (A4XR78; by sequence model)
- Edwardsiella ictaluri (strain 93-146): hemH (C5BD17; by sequence model)
- Enterobacter sp. (strain 638): hemH (A4W7F9; by sequence model)
- Erwinia tasmaniensis (strain DSM 17950 / CFBP 7177 / CIP 109463 / NCPPB 4357 / Et1/99): hemH (B2VHX1; by sequence model)
- Escherichia coli (strain 55989 / EAEC): hemH (B7L7A0; by sequence model)
- Escherichia coli (strain ATCC 8739 / DSM 1576 / NBRC 3972 / NCIMB 8545 / WDCM 00012 / Crooks): hemH (B1IZB9; by sequence model)
- Escherichia coli (strain K12 / DH10B): hemH (B1XFR2; by sequence model)
- Escherichia coli (strain K12 / MC4100 / BW2952): hemH (C4ZUS9; by sequence model)
- Escherichia coli (strain SE11): hemH (B6I0C7; by sequence model)
- Escherichia coli (strain SMS-3-5 / SECEC): hemH (B1LJN3; by sequence model)
- Escherichia coli (strain UTI89 / UPEC): efeB (Q1RDJ8; physiological direction left-to-right; by similarity); hemH (Q1RF60; by sequence model)
- Escherichia coli O127:H6 (strain E2348/69 / EPEC): hemH (B7UKF5; by sequence model)
- Escherichia coli O139:H28 (strain E24377A / ETEC): hemH (A7ZIN5; by sequence model)
- Escherichia coli O157:H7 (strain EC4115 / EHEC): hemH (B5Z3Y6; by sequence model)
- Escherichia coli O17:K52:H18 (strain UMN026 / ExPEC): hemH (B7N928; by sequence model)
- Escherichia coli O1:K1 / APEC: hemH (A1A8E1; by sequence model); efeB (A1A9S3; physiological direction left-to-right; by similarity)
- Escherichia coli O45:K1 (strain S88 / ExPEC): hemH (B7MDZ7; by sequence model)
- Escherichia coli O6:H1 (strain CFT073 / ATCC 700928 / UPEC): efeB (Q8CW71; physiological direction left-to-right; by similarity); hemH (Q8FK83; by sequence model)
- Escherichia coli O6:K15:H31 (strain 536 / UPEC): efeB (Q0TJ48; physiological direction left-to-right; by similarity); hemH (Q0TKG6; by sequence model)
- Escherichia coli O7:K1 (strain IAI39 / ExPEC): hemH (B7NIF5; by sequence model)
- Escherichia coli O8 (strain IAI1): hemH (B7M3W7; by sequence model)
- Escherichia coli O81 (strain ED1a): hemH (B7MQJ0; by sequence model)
- Escherichia coli O9:H4 (strain HS): hemH (A7ZXD3; by sequence model)
- Escherichia fergusonii (strain ATCC 35469 / DSM 13698 / CCUG 18766 / IAM 14443 / JCM 21226 / LMG 7866 / NBRC 102419 / NCTC 12128 / CDC 0568-73): hemH (B7LV14; by sequence model)
- Francisella tularensis subsp. holarctica (strain FTNF002-00 / FTA): hemH (A7NBJ3; by sequence model)
- Francisella tularensis subsp. holarctica (strain LVS): hemH (Q2A406; by sequence model)
- Francisella tularensis subsp. holarctica (strain OSU18): hemH (Q0BME1; by sequence model)
- Francisella tularensis subsp. mediasiatica (strain FSC147): hemH (B2SDE2; by sequence model)
- Francisella tularensis subsp. novicida (strain ATCC 15482 / CCUG 33449 / U112): hemH (A0Q6Z1; by sequence model)
- Francisella tularensis subsp. tularensis (strain FSC 198): hemH (Q14H85; by sequence model)
- Francisella tularensis subsp. tularensis (strain SCHU S4 / Schu 4): hemH (Q5NFT3; by sequence model)
- Francisella tularensis subsp. tularensis (strain WY96-3418): hemH (A4IYH5; by sequence model)
- Geobacter metallireducens (strain ATCC 53774 / DSM 7210 / GS-15): hemH (Q39ZQ5; by sequence model)
- Geobacter sp. (strain M21): hemH (C6E7U2; by sequence model)
- Geobacter sulfurreducens (strain ATCC 51573 / DSM 12127 / PCA): hemH (Q747F5; by sequence model)
- Geotalea daltonii (strain DSM 22248 / JCM 15807 / FRC-32) (Geobacter daltonii): hemH (B9M326; by sequence model)
- Geotalea uraniireducens (strain Rf4) (Geobacter uraniireducens): hemH (A5GDG7; by sequence model)
- Gillisella ampelina (strain ATCC BAA-846 / DSM 112012 / S4) (Agrobacterium vitis): hemH (B9JS40; by sequence model)
- Gloeobacter violaceus (strain ATCC 29082 / PCC 7421): hemH (Q7NMC7; by sequence model)
- Gloeothece citriformis (strain PCC 7424) (Cyanothece sp. (strain PCC 7424)): hemH (B7KGB9; by sequence model)
- Gluconobacter oxydans (strain 621H) (Gluconobacter suboxydans): hemH (Q5FSJ9; by sequence model)
- Haemophilus influenzae (strain 86-028NP): hemH (Q4QLD6; by sequence model)
- Haemophilus influenzae (strain ATCC 51907 / DSM 11121 / KW20 / Rd): hemH (P43868; by sequence model)
- Haemophilus influenzae (strain PittEE): hemH (A5UCU6; by sequence model)
- Hamiltonella defensa subsp. Acyrthosiphon pisum (strain 5AT): hemH (C4K332; by sequence model)
- Helicobacter acinonychis (strain Sheeba): hemH (Q17YG0; by sequence model)
- Helicobacter hepaticus (strain ATCC 51449 / 3B1): hemH (Q7VHH1; by sequence model)
- Helicobacter pylori (strain ATCC 700392 / 26695) (Campylobacter pylori): hemH (P56107; by sequence model)
- Helicobacter pylori (strain DSM 105292 / G27): hemH (B5Z875; by sequence model)
- Helicobacter pylori (strain HPAG1): hemH (Q1CSI9; by sequence model)
- Helicobacter pylori (strain J99 / ATCC 700824) (Campylobacter pylori J99): hemH (Q9ZKD4; by sequence model)
- Helicobacter pylori (strain P12): hemH (B6JMR9; by sequence model)
- Helicobacter pylori (strain Shi470): hemH (B2UUI4; by sequence model)
- Herminiimonas arsenicoxydans: hemH (A4G8D5; by sequence model)
- Herpetosiphon aurantiacus (strain ATCC 23779 / DSM 785 / 114-95): hemH (A9B546; by sequence model)
- Hordeum vulgare (Barley): HEMH (P42045)
- Hydrogenovibrio crunogenus (strain DSM 25203 / XCL-2) (Thiomicrospira crunogena): hemH (Q31EG9; by sequence model)
- Hyphomonas neptunium (strain ATCC 15444): hemH (Q0BWA5; by sequence model)
- Idiomarina loihiensis (strain ATCC BAA-735 / DSM 15497 / L2-TR): hemH (Q5QVZ8; by sequence model)
- Janthinobacterium sp. (strain Marseille) (Minibacterium massiliensis): hemH (A6T228; by sequence model)
- Klebsiella variicola (strain 342) (Klebsiella pneumoniae): hemH (B5Y0N2; by sequence model)
- Legionella pneumophila (strain Corby): hemH (A5IHG9; by sequence model)
- Legionella pneumophila (strain Lens): hemH (Q5WZB4; by sequence model)
- Legionella pneumophila (strain Paris): hemH (Q5X7W3; by sequence model)
- Legionella pneumophila subsp. pneumophila (strain Philadelphia 1 / ATCC 33152 / DSM 7513): hemH (Q5ZYE7; by sequence model)
- Leptospira biflexa: hemH (Q8GCV0; by sequence model)
- Leptospira biflexa serovar Patoc (strain Patoc 1 / ATCC 23582 / Paris): hemH (B0SNJ9; by sequence model)
- Leptospira biflexa serovar Patoc (strain Patoc 1 / Ames): hemH (B0SF60; by sequence model)
- Leptospira borgpetersenii serovar Hardjo-bovis (strain JB197): hemH (Q04NU7; by sequence model)
- Leptospira borgpetersenii serovar Hardjo-bovis (strain L550): hemH (Q04X34; by sequence model)
- Mannheimia succiniciproducens (strain KCTC 0769BP / MBEL55E): hemH (Q65SV7; by sequence model)
- Marinobacter nauticus (strain ATCC 700491 / DSM 11845 / VT8) (Marinobacter aquaeolei): hemH (A1U0R2; by sequence model)
- Marinomonas sp. (strain MWYL1): hemH (A6VXF8; by sequence model)
- Mesorhizobium japonicum (strain LMG 29417 / CECT 9101 / MAFF 303099) (Mesorhizobium loti (strain MAFF 303099)): hemH (Q98H61; by sequence model)
- Methylibium petroleiphilum (strain ATCC BAA-1232 / LMG 22953 / PM1): hemH (A2SIR1; by sequence model)
- Methylobacillus flagellatus (strain ATCC 51484 / DSM 6875 / VKM B-1610 / KT): hemH (Q1H397; by sequence model)
- Methylocella silvestris (strain DSM 15510 / CIP 108128 / LMG 27833 / NCIMB 13906 / BL2): hemH (B8EJ84; by sequence model)
- Methylococcus capsulatus (strain ATCC 33009 / NCIMB 11132 / Bath): hemH (Q607T4; by sequence model)
- Microcystis aeruginosa (strain NIES-843 / IAM M-2473): hemH (B0JRN7; by sequence model)
- Neisseria gonorrhoeae (strain ATCC 700825 / FA 1090): hemH (Q5F9U6; by sequence model)
- Neisseria meningitidis serogroup A / serotype 4A (strain DSM 15465 / Z2491): hemH (Q9JVA5; by sequence model)
- Neisseria meningitidis serogroup B (strain ATCC BAA-335 / MC58): hemH (Q9K097; by sequence model)
- Neisseria meningitidis serogroup C / serotype 2a (strain ATCC 700532 / DSM 15464 / FAM18): hemH (A1KSY0; by sequence model)
- Nitratiruptor sp. (strain SB155-2): hemH (A6Q2Y9; by sequence model)
- Nitrobacter hamburgensis (strain DSM 10229 / NCIMB 13809 / X14): hemH (Q1QI02; by sequence model)
- Nitrosococcus oceani (strain ATCC 19707 / BCRC 17464 / JCM 30415 / NCIMB 11848 / C-107): hemH (Q3JAW7; by sequence model)
- Nitrosomonas europaea (strain ATCC 19718 / CIP 103999 / KCTC 2705 / NBRC 14298): hemH (Q82UK8; by sequence model)
- Nostoc punctiforme (strain ATCC 29133 / PCC 73102): hemH (B2J9P0; by sequence model)
- Nostoc sp. (strain PCC 7120 / SAG 25.82 / UTEX 2576): hemH (Q8YQR8; by sequence model)
- Opitutus terrae (strain DSM 11246 / JCM 15787 / PB90-1): hemH (B1ZSW3; by sequence model)
- Oryza sativa subsp. indica (Rice): HEMH (A2Y3Q5)
- Oryza sativa subsp. japonica (Rice): Os05g0361200 (Q0DIV0); Os09g0297000 (Q69TB1)
- Pan troglodytes (Chimpanzee): FECH (Q3YA36; physiological direction right-to-left; by similarity)
- Paraburkholderia phymatum (strain DSM 17167 / CIP 108236 / LMG 21445 / STM815) (Burkholderia phymatum): hemH (B2JGE7; by sequence model)
- Paraburkholderia phytofirmans (strain DSM 17436 / LMG 22146 / PsJN) (Burkholderia phytofirmans): hemH (B2SXB8; by sequence model)
- Paraburkholderia xenovorans (strain LB400): hemH (Q145F5; by sequence model)
- Parasynechococcus marenigrum (strain WH8102): hemH (Q7U5G0; by sequence model)
- Pasteurella multocida (strain Pm70): hemH (P57874; by sequence model)
- Pectobacterium atrosepticum (strain SCRI 1043 / ATCC BAA-672) (Erwinia carotovora subsp. atroseptica): hemH (Q6D7Z4; by sequence model)
- Pelagibacter ubique (strain HTCC1062): hemH (Q4FNS1; by sequence model)
- Pelobacter propionicus (strain DSM 2379 / NBRC 103807 / OttBd1): hemH (A1ASJ7; by sequence model)
- Phenylobacterium zucineum (strain HLK1): hemH (B4RD10; by sequence model)
- Photobacterium profundum (strain SS9): hemH (Q6LTE0; by sequence model)
- Photorhabdus laumondii subsp. laumondii (strain DSM 15139 / CIP 105565 / TT01) (Photorhabdus luminescens subsp. laumondii): hemH (Q7N0P6; by sequence model)
- Picosynechococcus sp. (strain ATCC 27264 / PCC 7002 / PR-6) (Agmenellum quadruplicatum): hemH (B1XL79; by sequence model)
- Polaromonas sp. (strain JS666 / ATCC BAA-500): hemH (Q12BZ9; by sequence model)
- Porphyromonas gingivalis (strain ATCC 33277 / DSM 20709 / CIP 103683 / JCM 12257 / NCTC 11834 / 2561): hemH (B2RHB4; by sequence model)
- Porphyromonas gingivalis (strain ATCC BAA-308 / W83): hemH (Q7MXP4; by sequence model)
- Prochlorococcus marinus (strain AS9601): hemH (A2BQ06; by sequence model)
- Prochlorococcus marinus (strain MIT 9211): hemH (A9BEE9; by sequence model)
- Prochlorococcus marinus (strain MIT 9215): hemH (A8G3P0; by sequence model)
- Prochlorococcus marinus (strain MIT 9301): hemH (A3PBP9; by sequence model)
- Prochlorococcus marinus (strain MIT 9303): hemH (A2C7Q7; by sequence model)
- Prochlorococcus marinus (strain MIT 9312): hemH (Q31C09; by sequence model)
- Prochlorococcus marinus (strain MIT 9313): hemH (Q7V6C6; by sequence model)
- Prochlorococcus marinus (strain MIT 9515): hemH (A2BVI7; by sequence model)
- Prochlorococcus marinus (strain NATL1A): hemH (A2C0Y4; by sequence model)
- Prochlorococcus marinus (strain NATL2A): hemH (Q46GQ1; by sequence model)
- Prochlorococcus marinus (strain SARG / CCMP1375 / SS120): hemH (Q7VD58; by sequence model)
- Prochlorococcus marinus subsp. pastoris (strain CCMP1986 / NIES-2087 / MED4): hemH (Q7V2F5; by sequence model)
- Proteus mirabilis (strain HI4320): hemH (B4F1Q1; by sequence model)
- Protochlamydia amoebophila (strain UWE25): hemH (Q6MAW8; by sequence model)
- Pseudoalteromonas atlantica (strain T6c / ATCC BAA-1087): hemH (Q15NQ1; by sequence model)
- Pseudomonas aeruginosa (strain ATCC 15692 / DSM 22644 / CIP 104116 / JCM 14847 / LMG 12228 / 1C / PRS 101 / PAO1): hemH (Q9HVD7; by sequence model)
- Pseudomonas aeruginosa (strain LESB58): hemH (B7V0K1; by sequence model)
- Pseudomonas aeruginosa (strain UCBPP-PA14): hemH (Q02G19; by sequence model)
- Pseudomonas entomophila (strain DSM 28517 / CCUG 61470 / CECT 7985 / L48): hemH (Q1IEW1; by sequence model)
- Pseudomonas fluorescens (strain ATCC BAA-477 / NRRL B-23932 / Pf-5): hemH (Q4K6B3; by sequence model)
- Pseudomonas fluorescens (strain Pf0-1): hemH (Q3K6Y7; by sequence model)
- Pseudomonas fluorescens (strain SBW25): hemH (C3KDN7; by sequence model)
- Pseudomonas fluorescens biotype C: hemH (P57778; by sequence model)
- Pseudomonas paraeruginosa (strain DSM 24068 / PA7) (Pseudomonas aeruginosa (strain PA7)): hemH (A6VC51; by sequence model)
- Pseudomonas putida (strain ATCC 47054 / DSM 6125 / CFBP 8728 / NCIMB 11950 / KT2440): hemH (Q88PV4; by sequence model)
- Pseudomonas putida (strain ATCC 700007 / DSM 6899 / JCM 31910 / BCRC 17059 / LMG 24140 / F1): hemH (A5VYH6; by sequence model)
- Pseudomonas putida (strain GB-1): hemH (B0KNF5; by sequence model)
- Pseudomonas putida (strain W619): hemH (B1JER5; by sequence model)
- Pseudomonas savastanoi pv. phaseolicola (strain 1448A / Race 6) (Pseudomonas syringae pv. phaseolicola (strain 1448A / Race 6)): hemH (Q48MT5; by sequence model)
- Pseudomonas syringae pv. syringae (strain B728a): hemH (Q4ZXU9; by sequence model)
- Pseudomonas syringae pv. tomato (strain ATCC BAA-871 / DC3000): hemH (Q888A2; by sequence model)
- Psychrobacter arcticus (strain DSM 17307 / VKM B-2377 / 273-4): hemH (Q4FUR3; by sequence model)
- Psychrobacter cryohalolentis (strain ATCC BAA-1226 / DSM 17306 / VKM B-2378 / K5): hemH (Q1QDQ5; by sequence model)
- Psychrobacter sp. (strain PRwf-1): hemH (A5WH56; by sequence model)
- Ralstonia nicotianae (strain ATCC BAA-1114 / GMI1000) (Ralstonia solanacearum): hemH (Q8XW32; by sequence model)
- Ralstonia pickettii (strain 12J): hemH (B2UBQ0; by sequence model)
- Rhizobium etli (strain ATCC 51251 / DSM 11541 / JCM 21823 / NBRC 15573 / CFN 42): hemH (Q2K4C4; by sequence model)
- Rhizobium etli (strain CIAT 652): hemH (B3PZU8; by sequence model)
- Rhizobium johnstonii (strain DSM 114642 / LMG 32736 / 3841) (Rhizobium leguminosarum bv. viciae): hemH (Q1MBW8; by sequence model)
- Rhizobium leguminosarum bv. trifolii (strain WSM2304): hemH (B5ZPG3; by sequence model)
- Rhizobium meliloti (strain 1021) (Ensifer meliloti) (Sinorhizobium meliloti): hemH (Q92M52; by sequence model)
- Rhodobacter capsulatus (Rhodopseudomonas capsulata): hemH (Q59735; by sequence model)
- Rhodopirellula baltica (strain DSM 10527 / NCIMB 13988 / SH1): hemH (Q7UFZ7; by sequence model)
- Rhodopseudomonas palustris (strain ATCC BAA-98 / CGA009): hemH (Q6NBF3; by sequence model)
- Rhodopseudomonas palustris (strain BisA53): hemH (Q07H58; by sequence model)
- Rhodopseudomonas palustris (strain BisB5): hemH (Q13CU0; by sequence model)
- Rhodopseudomonas palustris (strain HaA2): hemH (Q2IRD5; by sequence model)
- Rhodopseudomonas palustris (strain TIE-1): hemH (B3QF66; by sequence model)
- Rickettsia bellii (strain OSU 85-389): hemH (A8GYD7; by sequence model)
- Rickettsia bellii (strain RML369-C): hemH (Q1RGK5; by sequence model)
- Rickettsia canadensis (strain McKiel): hemH (A8F0B2; by sequence model)
- Rickettsia conorii (strain ATCC VR-613 / Malish 7): hemH (Q92FV4; by sequence model)
- Rickettsia felis (strain ATCC VR-1525 / URRWXCal2) (Rickettsia azadi): hemH (Q4UJN9; by sequence model)
- Rickettsia prowazekii (strain Madrid E): hemH (Q9ZC84; by sequence model)
- Rickettsia typhi (strain ATCC VR-144 / Wilmington): hemH (Q68VM9; by sequence model)
- Rippkaea orientalis (strain PCC 8801 / RF-1) (Cyanothece sp. (strain PCC 8801)): hemH (B7K399; by sequence model)
- Saccharomyces cerevisiae (strain ATCC 204508 / S288c) (Baker's yeast): HEM15 (P16622)
- Salmonella agona (strain SL483): hemH (B5EXN2; by sequence model)
- Salmonella arizonae (strain ATCC BAA-731 / CDC346-86 / RSK2980): hemH (A9MLY4; by sequence model)
- Salmonella choleraesuis (strain SC-B67): hemH (Q57S74; by sequence model)
- Salmonella dublin (strain CT_02021853): hemH (B5FLJ9; by sequence model)
- Salmonella enteritidis PT4 (strain P125109): hemH (B5QU78; by sequence model)
- Salmonella gallinarum (strain 287/91 / NCTC 13346): hemH (B5R613; by sequence model)
- Salmonella heidelberg (strain SL476): hemH (B4T9I3; by sequence model)
- Salmonella newport (strain SL254): hemH (B4SWY3; by sequence model)
- Salmonella paratyphi A (strain AKU_12601): hemH (B5BD43; by sequence model)
- Salmonella paratyphi A (strain ATCC 9150 / SARB42): hemH (Q5PFJ1; by sequence model)
- Salmonella paratyphi B (strain ATCC BAA-1250 / SPB7): hemH (A9MW82; by sequence model)
- Salmonella paratyphi C (strain RKS4594): hemH (C0PVE1; by sequence model)
- Salmonella schwarzengrund (strain CVM19633): hemH (B4TMG7; by sequence model)
- Salmonella typhi: hemH (Q8Z8T2; by sequence model)
- Salmonella typhimurium (strain LT2 / SGSC1412 / ATCC 700720): hemH (P37408; by sequence model)
- Schizosaccharomyces pombe (strain 972 / ATCC 24843) (Fission yeast): hem15 (O59786)
- Serratia proteamaculans (strain 568): hemH (A8GAV7; by sequence model)
- Shewanella denitrificans (strain OS217 / ATCC BAA-1090 / DSM 15013): hemH (Q12KR9; by sequence model)
- Shewanella oneidensis (strain ATCC 700550 / JCM 31522 / CIP 106686 / LMG 19005 / NCIMB 14063 / MR-1): hemH2 (Q8EBZ7; by sequence model); hemH1 (Q8EFF4; by sequence model)
- Shigella boydii serotype 18 (strain CDC 3083-94 / BS512): hemH (B2U4S8; by sequence model)
- Shigella boydii serotype 4 (strain Sb227): efeB (Q31Z86; physiological direction left-to-right; by similarity); hemH (Q325C1; by sequence model)
- Shigella dysenteriae serotype 1 (strain Sd197): hemH (Q32J55; by sequence model)
- Shigella flexneri: efeB (Q83LK4; physiological direction left-to-right; by similarity); hemH (Q83SE5; by sequence model)
- Shigella flexneri serotype 5b (strain 8401): efeB (Q0T616; physiological direction left-to-right; by similarity); hemH (Q0T7B0; by sequence model)
- Shigella sonnei (strain Ss046): efeB (Q3Z396; physiological direction left-to-right; by similarity); hemH (Q3Z4S4; by sequence model)
- Sodalis glossinidius (strain morsitans): hemH (Q2NV56; by sequence model)
- Stenotrophomonas maltophilia (strain R551-3): hemH (B4SNS0; by sequence model)
- Stutzerimonas stutzeri (strain A1501) (Pseudomonas stutzeri): hemH (A4VKZ1; by sequence model)
- Sulfurihydrogenibium sp. (strain YO3AOP1): hemH (B2V955; by sequence model)
- Sulfurimonas denitrificans (strain ATCC 33889 / DSM 1251) (Thiomicrospira denitrificans (strain ATCC 33889 / DSM 1251)): hemH (Q30S35; by sequence model)
- Synechococcus elongatus (strain ATCC 33912 / PCC 7942 / FACHB-805) (Anacystis nidulans R2): hemH (Q31S00; by sequence model)
- Synechococcus sp. (strain ATCC 27144 / PCC 6301 / SAUG 1402/1) (Anacystis nidulans): hemH (Q5N2B2; by sequence model)
- Synechococcus sp. (strain CC9311): hemH (Q0I8L9; by sequence model)
- Synechococcus sp. (strain CC9605): hemH (Q3ALP2; by sequence model)
- Synechococcus sp. (strain JA-2-3B'a(2-13)) (Cyanobacteria bacterium Yellowstone B-Prime): hemH (Q2JHZ4; by sequence model)
- Synechococcus sp. (strain JA-3-3Ab) (Cyanobacteria bacterium Yellowstone A-Prime): hemH (Q2JVK5; by sequence model)
- Synechococcus sp. (strain RCC307): hemH (A5GS98; by sequence model)
- Synechococcus sp. (strain WH7803): hemH (A5GJF5; by sequence model)
- Synechocystis sp. (strain ATCC 27184 / PCC 6803 / Kazusa): hemH (P54225; by sequence model)
- Teredinibacter turnerae (strain ATCC 39867 / T7901): hemH (C5BIF4; by sequence model)
- Thermoplasma acidophilum (strain ATCC 25905 / DSM 1728 / JCM 9062 / NBRC 15155 / AMRC-C165): hemH (Q9HLB8; by sequence model)
- Thermoplasma volcanium (strain ATCC 51530 / DSM 4299 / JCM 9571 / NBRC 15438 / GSS1): hemH (Q978U9; by sequence model)
- Thermosynechococcus vestitus (strain NIES-2133 / IAM M-273 / BP-1): hemH (Q8DGU6; by sequence model)
- Thermus thermophilus (strain ATCC BAA-163 / DSM 7039 / HB27): hemH (Q72L32; by sequence model)
- Thioalkalivibrio sulfidiphilus (strain HL-EbGR7): hemH (B8GU82; by sequence model)
- Thiobacillus denitrificans (strain ATCC 25259 / T1): hemH (Q3SHA3; by sequence model)
- Trichodesmium erythraeum (strain IMS101): hemH (Q10WR6; by sequence model)
- Trichormus variabilis (strain ATCC 29413 / PCC 7937) (Anabaena variabilis): hemH (Q3MCT9; by sequence model)
- Vibrio atlanticus (strain LGP32) (Vibrio splendidus (strain Mel32)): hemH (B7VII4; by sequence model)
- Vibrio cholerae serotype O1 (strain ATCC 39315 / El Tor Inaba N16961): hemH (Q9KTB6; by sequence model)
- Vibrio parahaemolyticus serotype O3:K6 (strain RIMD 2210633): hemH (Q87RH3; by sequence model)
- Vibrio vulnificus (strain CMCP6): hemH (Q8DFM2; by sequence model)
- Vibrio vulnificus (strain YJ016): hemH (Q7MMR4; by sequence model)
- Wigglesworthia glossinidia brevipalpis: hemH (Q8D226; by sequence model)
- Wolbachia pipientis subsp. Culex pipiens (strain wPip): hemH (B3CLU1; by sequence model)
- Wolbachia pipientis wMel: hemH (Q73FY6; by sequence model)
- Wolbachia sp. subsp. Brugia malayi (strain TRS): hemH (Q5GRR7; by sequence model)
- Wolbachia sp. subsp. Drosophila simulans (strain wRi): hemH (C0R4L0; by sequence model)
- Wolinella succinogenes (strain ATCC 29543 / DSM 1740 / CCUG 13145 / JCM 31913 / LMG 7466 / NCTC 11488 / FDC 602W) (Vibrio succinogenes): hemH (Q7M7P9; by sequence model)
- Xanthomonas campestris pv. campestris (strain ATCC 33913 / DSM 3586 / NCPPB 528 / LMG 568 / P 25): hemH (Q8P3H6; by sequence model)
- Xanthomonas citri pv. citri (strain 306): hemH (Q8PEX0; by sequence model)
- Xylella fastidiosa (strain 9a5c): hemH (Q9PFU1; by sequence model)
- Xylella fastidiosa (strain M12): hemH (B0U456; by sequence model)
- Xylella fastidiosa (strain M23): hemH (B2I7H7; by sequence model)
- Xylella fastidiosa (strain Temecula1 / ATCC 700964): hemH (Q87B82; by sequence model)
- Yersinia enterocolitica: hemH (P43413; by sequence model)
- Yersinia enterocolitica serotype O:8 / biotype 1B (strain NCTC 13174 / 8081): hemH (A1JNA4; by sequence model)
- Yersinia pestis: efeB (Q7CI09; physiological direction left-to-right; by similarity); hemH (Q8ZC98; by sequence model)
- Yersinia pestis (strain Pestoides F): hemH (A4TPA3; by sequence model)
- Yersinia pestis bv. Antiqua (strain Angola): hemH (A9R0Q8; by sequence model)
- Yersinia pestis bv. Antiqua (strain Antiqua): hemH (Q1C4Q0; by sequence model)
- Yersinia pestis bv. Antiqua (strain Nepal516): efeB (Q1CHD5; physiological direction left-to-right; by similarity); hemH (Q1CL26; by sequence model)
- Yersinia pseudotuberculosis serotype I (strain IP32953): hemH (Q05338; by sequence model); efeB (Q66BP4; physiological direction left-to-right; by similarity)
- Yersinia pseudotuberculosis serotype IB (strain PB1/+): hemH (B2K6Z7; by sequence model)
- Yersinia pseudotuberculosis serotype O:1b (strain IP 31758): hemH (A7FL85; by sequence model)
- Yersinia pseudotuberculosis serotype O:3 (strain YPIII): hemH (B1JHN0; by sequence model)
- Zymomonas mobilis subsp. mobilis (strain ATCC 31821 / ZM4 / CP4): hemH (P57779; by sequence model)

Literature: PMID:13972329, PMID:3805002, PMID:13972328

Enzyme classification: EC 4.98.1.1, protoporphyrin ferrochelatase
Gene Ontology function: GO:0004325 protoporphyrin ferrochelatase activity
Cross-references: EcoCyc PROTOHEMEFERROCHELAT-RXN; MetaCyc PROTOHEMEFERROCHELAT-RXN; KEGG R00310
Rhea entry RHEA:22584.
